Pathway: lipid IV(A) biosynthesis
Organism: Salmonella enteritidis PT4 (strain P125109)

Class: Glycolipid biosynthesis

Sub-pathway: lipid IV(A) from (3R)-3-hydroxytetradecanoyl-[acyl-carrier-protein] and UDP-N-acetyl-alpha-D-glucosamine
Step 1 of 6: Acyl-[acyl-carrier-protein]--UDP-N-acetylglucosamine O-acyltransferase, gene lpxA (SEN0235), UniProt B5R420, EC 2.3.1.129
  a (3R)-hydroxyacyl-[ACP] + UDP-N-acetyl-alpha-D-glucosamine = a UDP-3-O-[(3R)-3-hydroxyacyl]-N-acetyl-alpha-D-glucosamine + holo-[ACP] [RHEA:67812]
  Location: Cytoplasm
  Function: Involved in the biosynthesis of lipid A, a phosphorylated glycolipid that anchors the lipopolysaccharide to the outer membrane of the cell.
  Evidence for the pathway: by sequence model
Step 2 of 6: UDP-3-O-acyl-N-acetylglucosamine deacetylase, gene lpxC (SEN0135), UniProt B5R2N0, EC 3.5.1.108
  a UDP-3-O-[(3R)-3-hydroxyacyl]-N-acetyl-alpha-D-glucosamine + H2O = a UDP-3-O-[(3R)-3-hydroxyacyl]-alpha-D-glucosamine + acetate [RHEA:67816]
  Cofactors: Zn(2+)
  Function: Catalyzes the hydrolysis of UDP-3-O-myristoyl-N-acetylglucosamine to form UDP-3-O-myristoylglucosamine and acetate, the committed step in lipid A biosynthesis.
  Evidence for the pathway: by sequence model
Step 4 of 6: UDP-2,3-diacylglucosamine hydrolase, gene lpxH (SEN0516), UniProt B5QUU8, EC 3.6.1.54
  UDP-2-N,3-O-bis[(3R)-3-hydroxytetradecanoyl]-alpha-D-glucosamine + H2O = 2-N,3-O-bis[(3R)-3-hydroxytetradecanoyl]-alpha-D-glucosaminyl 1-phosphate + UMP + 2 H(+) [RHEA:25213]
  Cofactors: Mn(2+)
  Location: Cell inner membrane; Peripheral membrane protein; Cytoplasmic side
  Evidence for the pathway: by sequence model
Step 5 of 6: Lipid-A-disaccharide synthase, gene lpxB (SEN0236), UniProt B5R421, EC 2.4.1.182
  2-N,3-O-bis[(3R)-3-hydroxytetradecanoyl]-alpha-D-glucosaminyl 1-phosphate + UDP-2-N,3-O-bis[(3R)-3-hydroxytetradecanoyl]-alpha-D-glucosamine = lipid A disaccharide (E. coli) + UDP + H(+) [RHEA:22668]
  a lipid X + a UDP-2-N,3-O-bis[(3R)-3-hydroxyacyl]-alpha-D-glucosamine = a lipid A disaccharide + UDP + H(+) [RHEA:67828]
  Function: Condensation of UDP-2,3-diacylglucosamine and 2,3-diacylglucosamine-1-phosphate to form lipid A disaccharide, a precursor of lipid A, a phosphorylated glycolipid that anchors the lipopolysaccharide to the outer membrane of the cell.
  Evidence for the pathway: by sequence model
Step 6 of 6: Tetraacyldisaccharide 4'-kinase, gene lpxK (SEN0889), UniProt B5QZB9, EC 2.7.1.130
  a lipid A disaccharide + ATP = a lipid IVA + ADP + H(+) [RHEA:67840]
  Function: Transfers the gamma-phosphate of ATP to the 4'-position of a tetraacyldisaccharide 1-phosphate intermediate (termed DS-1-P) to form tetraacyldisaccharide 1,4'-bis-phosphate (lipid IVA).
  Evidence for the pathway: by sequence model
